Synthesis of IP3 and IP4 in the cytosol

Organism: Homo sapiens
Source: Reactome R-HSA-1855204; GO: inositol phosphate metabolic process (GO:0043647)

An array of inositol trisphosphate (IP3) and tetrakisphosphate (IP4) molecules are synthesised by the action of various kinases and phosphatases in the cytosol (Irvine & Schell 2001, Bunney & Katan 2010).
Evidence (PubMed): 11331907, 20414202

Part of: Inositol phosphate metabolism

Steps in order:

(1) PI(4,5)P2 is hydrolysed to I(1,4,5)P3 and DAG by tethered PLC[1] at the plasma membrane
PIP2 [plasma membrane] + H2O [cytosol] → DAG [plasma membrane] + IP3 [cytosol] + H+ [cytosol]
Catalysed by: PLCdegh [plasma membrane], phosphatidylinositol-4,5-bisphosphate phospholipase C activity (EC 3.1.4.11)
A group of phospholipase C proteins (“PLC(degh)”) bind to the plasma membrane via their PH domains. These phospholipases hydrolyse phosphatidylinositol 4,5 bisphosphate (PI(4,5)P2) to inositol 1,4,5 trisphosphate (I(1,4,5)P3) and diacylglycerol (DAG). The C2 domains of the enzymes bind to PI(4,5)P2 at the membrane.
The phospholipase C isoforms involved and their corresponding literature references are: phosphoinositide phospholipase C delta-1(PLCD1) (Cheng et al. 1995); epsilon-1 (PLCE1) (Song et al. 2001, Lopez et al. 2001); delta-3 (PLCD3) (Pawelczyk & Matecki 1997); gamma-1 (PLCG1) (Harita et al. 2009, Baldassare et al. 1989); gamma-2 (PLCG2) (Banno et al. 1988); eta-1 (PLCH1) (Hwang et al. 2005); and eta-2 (PLCH2) (Zhou et al 2005).
Where:
  PIP2 = 1-phosphatidyl-1D-myo-inositol 4,5-bisphosphate(5-)
  DAG = 1,2-diacyl-sn-glycerol
  IP3 = 1D-myo-inositol 1,4,5-trisphosphate(6-)
  PLCdegh = any of PLCD1:Ca2+, PLCE1:Ca2+, PLCD3:Ca2+, PLCG1:Ca2+, PLCG2:Ca2+, PLCH1:Ca2+, PLCH2:Ca2+
  PLCD1:Ca2+ = complex of 3 Ca2+, PLCD1
  PLCE1:Ca2+ = complex of PLCE1, Ca2+
  PLCD3:Ca2+ = complex of 3 Ca2+, PLCD3
  PLCG1:Ca2+ = complex of PLCG1, Ca2+
  PLCG2:Ca2+ = complex of Ca2+, PLCG2
  PLCH1:Ca2+ = complex of PLCH1, Ca2+
  PLCH2:Ca2+ = complex of Ca2+, PLCH2
Evidence (PubMed): 16107206, 2841328, 2550068, 11022047, 11022048, 9360711, 7890667, 19179337, 15702972
Follows, from another pathway: PTEN dephosphorylates PIP3 (in Downstream TCR signaling); PI4P is phosphorylated to PI(4,5)P2 by PIP5K1A-C at the plasma membrane (in Synthesis of PIPs at the plasma membrane); PI5P is phosphorylated to PI(4,5)P2 by PIP4K2 dimers at the plasma membrane (in Synthesis of PIPs at the plasma membrane)
Followed by: step 4
Leads on, in another pathway, to: I(1,4,5)P3 transports from the cytosol to the nucleus (in IP3 and IP4 transport between cytosol and nucleus); I(1,4,5)P3 is dephosphorylated to I(1,4)P2 by INPP5A/B at the plasma membrane (in Synthesis of IP2, IP, and Ins in the cytosol); DAG stimulates protein kinase C-delta (in Role of phospholipids in phagocytosis); I(1,4,5)P3 is dephosphorylated to I(1,4)P2 by INPP5(4) in the cytosol (in Synthesis of IP2, IP, and Ins in the cytosol); IP3 binds to the IP3 receptor, opening the endoplasmic reticulum Ca2+ channel (in FCGR3A-mediated IL10 synthesis)

(2) PL(C)D4:3xCa2+ hydrolse PI(4,5)P2 to I(1,4,5)P3 and DAG at the ER membrane
PIP2 [endoplasmic reticulum membrane] + H2O [cytosol] → DAG [endoplasmic reticulum membrane] + IP3 [cytosol] + H+ [cytosol]
Catalysed by: PL(C)D4:3xCa2+ [endoplasmic reticulum membrane], phosphatidylinositol-4,5-bisphosphate phospholipase C activity (EC 3.1.4.11)
At the endoplasmic reticulum (ER) membrane, 1-phosphatidylinositol 4,5-bisphosphate phosphodiesterase delta-4 (PLCD4) and phospholipase D4 (PLD4) hydrolyse phosphatidylinositol 4,5-bisphosphate (PI(4,5)P2) to inositol 1,4,5-trisphosphate (I(1,4,5)P3) and diacylglycerol (DAG). Both lipases are thought to require three Ca2+ ions per subunit for activity. PLD4 is attached to the ER membrane via its PH domain while its C2 domain binds to the PI(4,5)P2 in the membrane (Lee et al. 2004). Overexpression or dysregulated expression of PLCD4 may initiate oncogenesis in certain tissues through upregulation of ErbB expression and activation of ERK pathway. PLCD4 can therefore be a useful tumor marker for breast or testicular cancer tissues (Leung et al. 2004).
Where:
  PL(C)D4:3xCa2+ = any of PLCD4:3xCa2+, PLD4:Ca2+
  PLCD4:3xCa2+ = complex of PLCD4, 3 Ca2+
  PLD4:Ca2+ = complex of PLD4(1-506), 3 Ca2+
Evidence (PubMed): 15037625, 15140260
Followed by: step 4
Leads on, in another pathway, to: I(1,4,5)P3 transports from the cytosol to the nucleus (in IP3 and IP4 transport between cytosol and nucleus); I(1,4,5)P3 is dephosphorylated to I(1,4)P2 by INPP5A/B at the plasma membrane (in Synthesis of IP2, IP, and Ins in the cytosol); I(1,4,5)P3 is dephosphorylated to I(1,4)P2 by INPP5(4) in the cytosol (in Synthesis of IP2, IP, and Ins in the cytosol); IP3 binds to the IP3 receptor, opening the endoplasmic reticulum Ca2+ channel (in FCGR3A-mediated IL10 synthesis)

(3) PI(4,5)P2 is hydrolysed to I(1,4,5)P3 and DAG by cytosolic PLC[2] at the plasma membrane
PIP2 [plasma membrane] + H2O [cytosol] → DAG [plasma membrane] + IP3 [cytosol] + H+ [cytosol]
Catalysed by: PLCbz [cytosol], phosphatidylinositol-4,5-bisphosphate phospholipase C activity (EC 3.1.4.11)
At the plasma membrane, a group of phospholipase C (“PLC(bz))” proteins hydrolyse phosphatidylinositol 4,5 bisphosphate (PI(4,5)P2) to inositol 1,4,5 trisphosphate (I(1,4,5)P3) and diacylglycerol (DAG). This group of phospholipase C proteins lack a PH domain and so are is cytosolic. Their C2 domains bind to PI(4,5)P2 at the membrane. The PLC-beta proteins are thought to be responsible for the majority of PI(4,5)P2 hydrolysis.
The phospholipase C isoforms involved and their corresponding literature references are: phosphoinositide phospholipase C beta-1 (PLCB1) (Caricasole et al. 2000, Jhon et al. 1993, Park et al. 1992); beta-2 (PLCB2) (Jhon et al. 1993, Park et al. 1992); beta-3 (PLCB3) (Carozzi et al. 1992, Jhon et al. 1993); beta-4 (PLCB4) (Alvarez et al. 1995, Lee et al. 1993); and zeta-1 (PLCZ1) (Kouchi et al. 2005, Rogers et al. 2004).
Where:
  PLCbz = any of PLCB1:Ca2+, PLCB2:Ca2+, PLCB3:Ca2+, PLCB4:Ca2+, PLCZ1:Ca2+
  PLCB1:Ca2+ = complex of Ca2+, PLCB1
  PLCB2:Ca2+ = complex of Ca2+, PLCB2
  PLCB3:Ca2+ = complex of Ca2+, PLCB3
  PLCB4:Ca2+ = complex of Ca2+, PLCB4
  PLCZ1:Ca2+ = complex of Ca2+, PLCZ1
Evidence (PubMed): 8530101, 8454637, 11118617, 1644792, 15790568, 1333955, 15579586, 8407970
Follows, from another pathway: PTEN dephosphorylates PIP3 (in Downstream TCR signaling); PI4P is phosphorylated to PI(4,5)P2 by PIP5K1A-C at the plasma membrane (in Synthesis of PIPs at the plasma membrane); PI5P is phosphorylated to PI(4,5)P2 by PIP4K2 dimers at the plasma membrane (in Synthesis of PIPs at the plasma membrane)
Followed by: step 4
Leads on, in another pathway, to: I(1,4,5)P3 transports from the cytosol to the nucleus (in IP3 and IP4 transport between cytosol and nucleus); I(1,4,5)P3 is dephosphorylated to I(1,4)P2 by INPP5A/B at the plasma membrane (in Synthesis of IP2, IP, and Ins in the cytosol); DAG stimulates protein kinase C-delta (in Role of phospholipids in phagocytosis); I(1,4,5)P3 is dephosphorylated to I(1,4)P2 by INPP5(4) in the cytosol (in Synthesis of IP2, IP, and Ins in the cytosol); IP3 binds to the IP3 receptor, opening the endoplasmic reticulum Ca2+ channel (in FCGR3A-mediated IL10 synthesis)

(4) I(1,4,5)P3 is phosphorylated to I(1,3,4,5)P4 by ITPKA/B/C in the cytosol
IP3 + ATP → ADP + I(1,3,4,5)P4 + H+
Compartment: cytosol
Catalysed by: active ITPKA/B/C, inositol-1,4,5-trisphosphate 3-kinase activity (active unit: ITPKA/B/C) (EC 2.7.1.127)
Inositol-trisphosphate 3-kinase A (ITPKA), B (ITPKB), and C (ITPKC) phosphorylate inositol 1,4,5-trisphosphate (I(1,4,5)P3) to inositol 1,3,4,5-tetrakisphosphate (I(1,3,4,5)P4) (Dewaste et al. 2003).
Where:
  I(1,3,4,5)P4 = 1D-myo-inositol 1,3,4,5-tetrakisphosphate(8-)
  active ITPKA/B/C = any of ITPKA:Ca2+:CALM1, ITPKB:Ca2+:CALM1, ITPKC:Ca2+:CALM1
  ITPKA:Ca2+:CALM1 = complex of 4 Ca2+, CALM1, ITPKA
  ITPKB:Ca2+:CALM1 = complex of 4 Ca2+, ITPKB, CALM1
  ITPKC:Ca2+:CALM1 = complex of 4 Ca2+, CALM1, ITPKC
Evidence (PubMed): 12747803
Follows, from another pathway: Active PLCG1 hydrolyses PIP2 (in Role of phospholipids in phagocytosis); I(1,4,5)P3 transports from the ER lumen to the cytosol (in IPs transport between ER lumen and cytosol)
Followed by: step 5, step 12, step 6
Leads on, in another pathway, to: I(1,3,4,5)P4 transports from the cytosol to the nucleus (in IP3 and IP4 transport between cytosol and nucleus); I(1,3,4,5)P4 transports from the cytosol to the ER lumen (in IPs transport between cytosol and ER lumen)

(5) I(1,3,4,5)P4 is dephosphorylated to I(1,3,4)P3 by INPP5B at the plasma membrane
I(1,3,4,5)P4 + H2O → Pi + I(1,3,4)P3
Compartment: cytosol
Catalysed by: Inositol polyphosphate 5-phosphatase [plasma membrane], inositol-1,3,4,5-tetrakisphosphate 5-phosphatase activity (EC 3.1.3.56)
Type II inositol-1,4,5-trisphosphate 5-phosphatase (INPP5B) is attached to the plasma membrane where it dephosphorylates inositol 1,3,4,5-tetrakisphosphate (I(1,3,4,5)P4) to inositol 1,3,4-trisphosphate (I(1,3,4)P3 (Jefferson & Majerus 1995, Ross et al. 1991, Schmid et al. 2004). INPP5B is isoprenylated at its C-terminus for membrane attachment.
Where:
  I(1,3,4)P3 = 1D-myo-inositol 1,3,4-trisphosphate(6-)
  Inositol polyphosphate 5-phosphatase = any of INPP5B(1-990), OCRL
Evidence (PubMed): 7721860, 15474001, 1718960
Followed by: step 11, step 7
Leads on, in another pathway, to: I(1,3,4)P3 is dephosphorylated to I(3,4)P2 by INPP1 in the cytosol (in Synthesis of IP2, IP, and Ins in the cytosol); I(1,3,4)P3 is dephosphorylated to I(1,3)P2 by INPP4A/B in the cytosol (in Synthesis of IP2, IP, and Ins in the cytosol)

(6) I(1,3,4,5)P4 is dephosphorylated to I(1,3,4)P3 by INPP5[3]/ITPK1 in the cytosol
I(1,3,4,5)P4 + H2O → Pi + I(1,3,4)P3
Compartment: cytosol
Catalysed by: INPP5(3)/ITPK1, inositol-1,3,4,5-tetrakisphosphate 5-phosphatase activity (EC 3.1.3.56)
A group of inositol phosphatases and the broad specificity enzyme inositol-tetrakisphosphate 1-kinase (ITPK1) dephosphorylate inositol 1,3,4,5-tetrakisphosphate (I(1,3,4,5)P4) to inositol 1,3,4-trisphosphate (I(1,3,4)P3). The group of inositol phosphatases involved are: inositol polyphosphate 5-phosphatase OCRL-1 (OCRL), phosphatidylinositol-3,4,5-trisphosphate 5-phosphatase 1 (INPP5D) aka SHIP1, phosphatidylinositol-3,4,5-trisphosphate 5-phosphatase 2 (INPPL1) aka SHIP2, phosphatidylinositol 4,5-bisphosphate 5-phosphatase A (INPP5J) aka PIPP, and synaptic inositol-1,4,5-trisphosphate 5-phosphatase 1 (SYNJ1).
The following lists the above proteins with their corresponding literature references: OCRL (Chang et al. 2002, Zhang et al. 1995, Zhang et al. 1998, Schmid et al. 2004); INPP5D (Drayer et al. 1996, Kavanaugh et al. 1996); INPPL1 (Chi et al. 2004); INPP5J (Mochizuki & Thompson 1999); SYNJ1 (Schmid et al. 2004); ITPK1 (Ho et al. 2002).
Where:
  INPP5(3)/ITPK1 = any of OCRL, INPP5D, INPPL1, INPP5J, SYNJ1, ITPK1:Mg2+
  ITPK1:Mg2+ = complex of ITPK1, 2 Mg2+
Evidence (PubMed): 12223481, 11909533, 15316017, 8769125, 8723348, 10593988, 15474001, 7761412, 9430698
Followed by: step 11, step 7
Leads on, in another pathway, to: I(1,3,4)P3 is dephosphorylated to I(3,4)P2 by INPP1 in the cytosol (in Synthesis of IP2, IP, and Ins in the cytosol); I(1,3,4)P3 is dephosphorylated to I(1,3)P2 by INPP4A/B in the cytosol (in Synthesis of IP2, IP, and Ins in the cytosol)

(7) I(1,3,4)P3 is phosphorylated to I(1,3,4,6)P4 by ITPK1 in the cytosol
I(1,3,4)P3 + ATP → I(1,3,4,6)P4 + ADP + H+
Compartment: cytosol
Catalysed by: ITPK1:Mg2+, inositol-1,3,4-trisphosphate 6-kinase activity (EC 2.7.1.159)
Inositol-tetrakisphosphate 1-kinase (ITPK1) phosphorylates inositol 1,3,4-trisphosphate (I(1,3,4)P3) to inositol 1,3,4,6-tetrakisphosphate (I(1,3,4,6)P4) (Wilson & Majerus 1996, Yang & Shears 2000).
Where:
  I(1,3,4,6)P4 = myo-inositol 1,3,4,6-tetrakisphosphate(8-)
Evidence (PubMed): 8662638, 11042108
Followed by: step 8, step 10
Leads on, in another pathway, to: I(1,3,4,6)P4 transports from the cytosol to the nucleus (in IP3 and IP4 transport between cytosol and nucleus)

(8) I(1,3,4,6)P4 is dephosphorylated to I(3,4,6)P3 by ITPK1 in the cytosol
I(1,3,4,6)P4 + H2O → I(3,4,6)P3 + Pi
Compartment: cytosol
Catalysed by: ITPK1:Mg2+, inositol-1,3,4,6-tetrakisphosphate 1-phosphatase activity (EC 3.1.3)
Inositol-tetrakisphosphate 1-kinase (ITPK1) dephosphorylates inositol 1,3,4,6-tetrakisphosphate (I(1,3,4,6)P4) to inositol 3,4,6-trisphosphate (I(3,4,6)P3) (Ho et al. 2002).
Where:
  I(3,4,6)P3 = 1D-myo-inositol 3,4,6-trisphosphate(6-)
Evidence (PubMed): 11909533
Followed by: step 9

(9) I(3,4,6)P3 is phosphorylated to I(1,3,4,6)P4 by ITPK1 in the cytosol
I(3,4,6)P3 + ATP → I(1,3,4,6)P4 + ADP + H+
Compartment: cytosol
Catalysed by: ITPK1:Mg2+, inositol-3,4,6-trisphosphate 1-kinase activity (EC 2.7.1)
Inositol-tetrakisphosphate 1-kinase (ITPK1) phosphorylates inositol 3,4,6-trisphosphate (I(3,4,6)P3) to inositol 1,3,4,6-tetrakisphosphate (I(1,3,4,6)P4) (Ho et al. 2002).
Evidence (PubMed): 11909533
Followed by: step 8, step 10
Leads on, in another pathway, to: I(1,3,4,6)P4 transports from the cytosol to the nucleus (in IP3 and IP4 transport between cytosol and nucleus)

(10) I(1,3,4,6)P4 is dephosphorylated to I(1,3,4)P3 by ITPK1 in the cytosol
I(1,3,4,6)P4 + H2O → Pi + I(1,3,4)P3
Compartment: cytosol
Catalysed by: ITPK1:Mg2+, inositol-1,3,4,6-tetrakisphosphate 6-phosphatase activity (EC 3.1.3)
Inositol-tetrakisphosphate 1-kinase (ITPK1) dephosphorylates inositol 1,3,4,6-tetrakisphosphate (I(1,3,4,6)P4) to inositol 1,3,4-trisphosphate (I(1,3,4)P3) (Ho et al. 2002).
Evidence (PubMed): 11909533
Followed by: step 11, step 7
Leads on, in another pathway, to: I(1,3,4)P3 is dephosphorylated to I(3,4)P2 by INPP1 in the cytosol (in Synthesis of IP2, IP, and Ins in the cytosol); I(1,3,4)P3 is dephosphorylated to I(1,3)P2 by INPP4A/B in the cytosol (in Synthesis of IP2, IP, and Ins in the cytosol)

(11) I(1,3,4)P3 is phosphorylated to I(1,3,4,5)P4 by ITPK1 in the cytosol
I(1,3,4)P3 + ATP → ADP + I(1,3,4,5)P4 + H+
Compartment: cytosol
Catalysed by: ITPK1:Mg2+, inositol-1,3,4-trisphosphate 5-kinase activity (EC 2.7.1.159)
The broad-specificity enzyme inositol-tetrakisphosphate 1-kinase (ITPK1) phosphorylates inositol 1,3,4-trisphosphate (I(1,3,4)P3) to inositol 1,3,4,5-tetrakisphosphate (I(1,3,4,5)P4) (Wilson & Majerus 1996).
Evidence (PubMed): 8662638
Followed by: step 5, step 12, step 6
Leads on, in another pathway, to: I(1,3,4,5)P4 transports from the cytosol to the nucleus (in IP3 and IP4 transport between cytosol and nucleus); I(1,3,4,5)P4 transports from the cytosol to the ER lumen (in IPs transport between cytosol and ER lumen)

(12) I(1,3,4,5)P4 is dephosphorylated to I(1,4,5)P3 by PTEN in the cytosol
I(1,3,4,5)P4 + H2O → Pi + IP3
Compartment: cytosol
Catalysed by: PTEN:Mg2+, inositol-1,3,4,5-tetrakisphosphate 3-phosphatase activity
Phosphatidylinositol-3,4,5-trisphosphate 3-phosphatase and dual-specificity protein phosphatase aka phosphatase and tensin homolog (PTEN) dephosphorylates inositol 1,3,4,5-tetrakisphosphate (I(1,3,4,5)P4) to inositol 1,4,5-trisphosphate (I(1,4,5)P3) (Maehama & Dixon 1998, Han et al. 2000).
Where:
  PTEN:Mg2+ = complex of Mg2+, PTEN
Evidence (PubMed): 9593664, 10866302
Followed by: step 4
Leads on, in another pathway, to: I(1,4,5)P3 transports from the cytosol to the nucleus (in IP3 and IP4 transport between cytosol and nucleus); I(1,4,5)P3 is dephosphorylated to I(1,4)P2 by INPP5A/B at the plasma membrane (in Synthesis of IP2, IP, and Ins in the cytosol); I(1,4,5)P3 is dephosphorylated to I(1,4)P2 by INPP5(4) in the cytosol (in Synthesis of IP2, IP, and Ins in the cytosol); IP3 binds to the IP3 receptor, opening the endoplasmic reticulum Ca2+ channel (in FCGR3A-mediated IL10 synthesis)

Genes (26): CALM1, INPP5B, INPP5D, INPP5J, INPPL1, ITPK1, ITPKA, ITPKB, ITPKC, OCRL, PLCB1, PLCB2, PLCB3, PLCB4, PLCD1, PLCD3, PLCD4, PLCE1, PLCG1, PLCG2, PLCH1, PLCH2, PLCZ1, PLD4, PTEN, SYNJ1